Candidate Homo sapiens genes, from OCR of the figure and alias matching: BARHL2, GSK3B, APC, TCF7, LRP6, LRP5, HDAC1
Candidate Mus musculus genes, from OCR of the figure and alias matching: Barhl2, Gsk3b, Apc, Tcf7, Lrp6, Lrp5, Hdac1, di

Caption: BARHL2 regulatory mode of Wnt canonical pathway. (A) Upon Wnt binding to Frizzled (Frz) and Low-Density Lipoprotein Receptor-related Protein (LRP) family of receptors 5 and 6, the multiprotein destruction complex components (Scaffold protein AXIN, Adenomatous Polyposis Coli (APC) tumour suppressor protein, Casein Kinase 1 (CK1), and Glycogen Synthase kinase 3β (Gsk3β)) are recruited to the receptor complex, where they are internalized. Frz binds to Disheveled (DVL) keeping AXIN and Gsk3β inactive. β-catenin (β-cat) escapes degradation, accumulates and translocates into the nucleus, where it binds to activating T-Cell Factors such as TCF7. TCF7 bound on Wnt-Cis regulatory motif (W-CRM) acts as transcriptional activator. (B) In the absence of Wnt ligands, the destruction complex is activated. Gsk3β and CK1 phosphorylate β-cat, allowing for its recognition by the E3 ubiquitin ligase (Ub) and targeting it for ubiquitination and proteasomal degradation. In the nucleus, the co-repressive factor Groucho (Gro) binds through its Glutamine (Q)-rich domain to TCF7l1 inducing a transcriptional repression. (C) In Wnt-stimulated cells, the presence of BARHL2 inhibits the cell response to β-cat. BARHL2 interacts with the Tryptophan/Aspartic acid (WD)-rich domains of Gro4 via its Engrailed Homology 1 (EH1) motifs and interacts with TCF7l1. The domain mediating BARHL2-TCF7l1 interaction is unknown. BARHL2 stabilizes the TCF7l1/Gro4 complex, reinforcing transcriptional repression of Wnt target genes. The complex containing TCF7l1, Gro, and BARHL2 could recruit histone deacetylases (HDAC), which induces inherited epigenetic modifications.
Paper: T-Cell Factors as Transcriptional Inhibitors: Activities and Regulations in Vertebrate Head Development. Johnny Bou-Rouphael, et al. Front Cell Dev Biol. 2021;9:784998. PMC8651982, F1
Pathway figure: T-Cell Factors as Transcriptional Inhibitors: Activities and Regulations in Vertebrate Head Development
